Reaction: O2 + 1-Hydroxypyrene = 1-Hydroxypyrene-6,7-oxide + H2O
Not balanced or not checked.
Compounds:
- O2 (MNXM735438; chebi:15379), O2, charge 0, SMILES O=O
- 1-Hydroxypyrene (MNXM738751; chebi:34093), C16H10O, charge 0, SMILES OC1=CC=C2C=CC3=CC=CC4=C3C2=C1C=C4
- 1-Hydroxypyrene-6,7-oxide (MNXM9618; chebi:81616), C16H10O2, charge 0, SMILES OC1=CC=C2C=CC3=C4C(=CC5OC35)C=CC1=C24
- H2O (WATER; mnx:WATER), H2O, charge 0, SMILES [H]O[H]

The same reaction in each source database:
- KEGG: 1-Hydroxypyrene + Oxygen <=> 1-Hydroxypyrene-6,7-oxide + H2O
- ModelSEED: O2 + 2 H+ + 1-Hydroxypyrene = H2O + 1-Hydroxypyrene-6,7-oxide

Names: R09171
EC numbers: 1.14.-.-
Source identifiers: KEGG R09171, ModelSEED rxn16033
MetaNetX MNXR112608
